Equation: (L-glutamyl)(n)-gamma-L-glutamyl-L-glutamyl-[beta-tubulin] + L-glutamate + ATP = (L-glutamyl)(n+1)-gamma-L-glutamyl-L-glutamyl-[beta-tubulin] + ADP + phosphate + H(+)
Left side:
- (L-glutamyl)(n)-gamma-L-glutamyl-L-glutamyl-[beta-tubulin]: POLYMER:17636; formula C10H12N2O6(C5H6NO3)n, charge (-2)(-1)n; polymer of CHEBI:143623
- L-glutamate [L-glutamate(1−)]: CHEBI:29985; formula C5H8NO4, charge -1; SMILES [NH3+][C@@H](CCC(=O)[O-])C(=O)[O-]
- ATP [ATP(4−)]: CHEBI:30616; formula C10H12N5O13P3, charge -4; SMILES Nc1ncnc2c1ncn2[C@@H]1O[C@H](COP(=O)([O-])OP(=O)([O-])OP(=O)([O-])[O-])[C@@H](O)[C@H]1O
Right side:
- (L-glutamyl)(n+1)-gamma-L-glutamyl-L-glutamyl-[beta-tubulin]: POLYMER:17637; formula C10H12N2O6(C5H6NO3)n+1, charge (-2)(-1)n+1; polymer of CHEBI:143623
- ADP [ADP(3−)]: CHEBI:456216; formula C10H12N5O10P2, charge -3; SMILES Nc1ncnc2c1ncn2[C@@H]1O[C@H](COP(=O)([O-])OP(=O)([O-])[O-])[C@@H](O)[C@H]1O
- phosphate [hydrogenphosphate]: CHEBI:43474; formula HO4P, charge -2; SMILES O=P([O-])([O-])O
- H(+) [hydron]: CHEBI:15378; formula H, charge 1; SMILES [H+]
Status: approved, chemically balanced.
Specific form of: (L-glutamyl)(n)-gamma-L-glutamyl-L-glutamyl-[tubulin] + L-glutamate + ATP = (L-glutamyl)(n+1)-gamma-L-glutamyl-L-glutamyl-[tubulin] + ADP + phosphate + H(+) (RHEA:69208)

Literature: PMID:25957412, PMID:15890843, PMID:10564646, PMID:18045879, PMID:16901895, PMID:17499049, PMID:1720781, PMID:9622491

Enzyme classification: EC 6.3.2.62, beta-tubulin-glutamate ligase
Gene Ontology function: GO:0106438 protein-glutamic acid ligase activity, elongating
Cross-references: MetaCyc RXN-20878
Rhea entry RHEA:69212.
